# LAX1
Type: protein
Organism: Homo sapiens
Identifier: Q8IWV1
Protein name: Lymphocyte transmembrane adapter 1

Curated causal relations that act on it:
LCK (Tyrosine-protein kinase Lck) up-regulates the activity of LAX1 by phosphorylation at Tyr193 (SSEDSHDyVNVPTAE), Tyr294 (AFQCCRDyENVPAAD), Tyr373 (SNEDSSDyENVLTAK), Tyr268 (SSQISNDyVNMTGLD).
  Evidence (PMID 12359715; Homo sapiens, HEK-293 cell): Upon stimulation via the B or T cell receptors, LAX is rapidly phosphorylated by Src and Syk family tyrosine kinases and interacts with Grb2, Gads, and p85.

SYK (Tyrosine-protein kinase SYK) up-regulates the activity of LAX1 by phosphorylation at Tyr373 (SNEDSSDyENVLTAK), Tyr268 (SSQISNDyVNMTGLD), Tyr193 (SSEDSHDyVNVPTAE), Tyr294 (AFQCCRDyENVPAAD).
  Evidence (PMID 12359715; Homo sapiens, HEK-293 cell): Upon stimulation via the B or T cell receptors, LAX is rapidly phosphorylated by Src and Syk family tyrosine kinases and interacts with Grb2, Gads, and p85.